RHEA:27493: tricetin + S-adenosyl-L-methionine = 3'-O-methyltricetin + S-adenosyl-L-homocysteine + H(+)

Left side:
- tricetin [tricetin(1-)]: CHEBI:60045; formula C15H9O7, charge -1; SMILES O=c1cc(-c2cc(O)c(O)c(O)c2)oc2cc([O-])cc(O)c12
- S-adenosyl-L-methionine [S-adenosyl-L-methionine zwitterion]: CHEBI:59789; formula C15H23N6O5S, charge 1; SMILES C[S+](CC[C@H]([NH3+])C(=O)[O-])C[C@H]1O[C@@H](n2cnc3c(N)ncnc32)[C@H](O)[C@@H]1O
Right side:
- 3'-O-methyltricetin [3'-O-methyltricetin(1−)]: CHEBI:60014; formula C16H11O7, charge -1; SMILES COc1cc(-c2cc(=O)c3c(O)cc([O-])cc3o2)cc(O)c1O
- S-adenosyl-L-homocysteine [S-adenosyl-L-homocysteine zwitterion]: CHEBI:57856; formula C14H20N6O5S, charge 0; SMILES Nc1ncnc2c1ncn2[C@@H]1O[C@H](CSCC[C@H]([NH3+])C(=O)[O-])[C@@H](O)[C@H]1O
- H(+) [hydron]: CHEBI:15378; formula H, charge 1; SMILES [H+]
Reaction SMILES (left to right): O=C1C=C(C2=CC(O)=C(O)C(O)=C2)OC2=CC([O-])=CC(O)=C12.C[S+](CC[C@H]([NH3+])C(=O)[O-])C[C@H]1O[C@@H](N2C=NC3=C2N=CN=C3N)[C@H](O)[C@@H]1O>>COC1=CC(C2=CC(=O)C3=C(O)C=C([O-])C=C3O2)=CC(O)=C1O.NC1=NC=NC2=C1N=CN2[C@@H]1O[C@H](CSCC[C@H]([NH3+])C(=O)[O-])[C@@H](O)[C@H]1O.[H+]
Status: approved, chemically balanced.
Gene Ontology function: GO:0102146 tricetin O-methytransferase activity
Cross-references: MetaCyc RXN-11582; KEGG R09612
Comment: RHEA:27493 part of RHEA:32347 RHEA:27493 part of RHEA:32351

Enzymes curated in Swiss-Prot (1 proteins, 1 organisms):
- Zea mays (Maize): COMT, Caffeic acid 3-O-methyltransferase (Q06509; physiological direction left-to-right; experimental)

Literature: PMID:18397325, PMID:16730127, PMID:19211254
